Text mining of the figure suggests these Homo sapiens genes: ROCK1, LIMK1

Caption: LINC00941 promotes proliferation, metastasis, and EMT and activates ROCK1-mediated LIMK1/Cofilin-1 pathway via decoying of miR-335-5p in PC cells.
Paper: Long noncoding RNA LINC00941 promotes pancreatic cancer progression by competitively binding miR-335-5p to regulate ROCK1-mediated LIMK1/Cofilin-1 signaling. Jie Wang, et al. Cell Death Dis. 2021 Jan;12(1):36. PMC7791140, F7
Pathway figure: Long noncoding RNA LINC00941 promotes pancreatic cancer progression by competitively binding miR-335-5p to regulate ROCK1-mediated LIMK1/Cofilin-1 signaling
